# 6-(D-glucose-1-phospho)-D-mannosylglycoprotein glucose-1-phosphohydrolase
KEGG reaction R04180

Equation:
6-(D-Glucose-1-phospho)-D-mannosylglycoprotein + H2O <=> D-Glucose 1-phosphate + D-Mannosylglycoprotein

Compounds:
  H2O (C00001, H2O)
  D-Glucose 1-phosphate (C00103, C6H13O9P)
  D-Mannosylglycoprotein (C03268, C6H11O6R)
  6-(D-Glucose-1-phospho)-D-mannosylglycoprotein (C04645, C12H22O14PR)

Substrate-product pairs:
  D-Mannosylglycoprotein / 6-(D-Glucose-1-phospho)-D-mannosylglycoprotein (RC00017)
  D-Glucose 1-phosphate / 6-(D-Glucose-1-phospho)-D-mannosylglycoprotein (RC00425)

Enzymes:
  glucose-1-phospho-D-mannosylglycoprotein phosphodiesterase (EC 3.1.4.51)

Cross-references:
  RHEA: 18048
